Cytokinetic bridge;Microtubules;Primary cilium;Primary cilium tip;Primary cilium transition zone
Organism: Homo sapiens
Source: HPA subcellular, additional location

Members (5):
- GSTM1, GSTM2, GSTM3, GSTM4, GSTM5